AT1G01260 regulon
Arabidopsis thaliana, AGRIS AtRegNet

Regulator gene: basic helix-loop-helix (bHLH) DNA-binding superfamily protein

Targets (3):
- PGSIP1 (AT3G18660), plant glycogenin-like starch initiation protein 1: direct, Taylor-Teeples et al. 2014, PMID 25533953
- GLP10 (AT3G62020), germin-like protein 10: direct, Taylor-Teeples et al. 2014, PMID 25533953
- REV (AT5G60690), Homeobox-leucine zipper family protein / lipid-binding START domain-containing protein: direct, Taylor-Teeples et al. 2014, PMID 25533953
